MNXR106179: Resistance-Nodulation-Cell Division (RND)

Reaction: hydrogencarbonate (MNXM1094693) [side 1] + 2,4-dinitrophenyl-S-glutathione (MNXM1101886) [side 1] + prostaglandin D3 (MNXM1104732) [side 2] = hydrogencarbonate (MNXM1094693) [side 2] + 2,4-dinitrophenyl-S-glutathione (MNXM1101886) [side 2] + prostaglandin D3 (MNXM1104732) [side 1]
Mass and charge balanced. Transport between compartments.
EC numbers: 2.A.60.1.5

The same reaction in each source database:
- BiGG r2282 (Resistance-Nodulation-Cell Division (RND)): Bicarbonate [extracellular] + S-glutathionyl-2-4-dinitrobenzene [extracellular] + Prostaglandin-d3 [cytosol] = Bicarbonate [cytosol] + S-glutathionyl-2-4-dinitrobenzene [cytosol] + Prostaglandin-d3 [extracellular]
